Xanthone Biosynthetic Pathway in Plants: A Review
Xanthone Biosynthetic Pathway in Plants: A Review. Juwairiah Remali, et al. Front Plant Sci. 2022;13:809497. PMC9024401, F3

The reaction mechanisms for the two main precursors of xanthones, 1,3,5-trihydroxyxanthone and 1,3,7-trihydroxyxanthone. This oxidative phenol coupling reaction is present in several plant species including C. erythraea, H. androsaemum, H. calycinum, H. perforatum, and G. mangostana. (A) In addition, 1,3,7-trihydroxyxanthone can be formed through the deglycosidation process of 2,3′,4,6-tetrahydroxybenzophenone-2′-O-glucoside in H. annulatum. (B) Dotted arrows indicate hypothetical/proposed pathways while protein activities detected at the molecular level are in bold (refer to ). CYP, cytochrome P450; THX, trihydroxyxanthone.
